LPS lipid A biosynthesis in Francisella tularensis subsp. tularensis (strain SCHU S4 / Schu 4)

Class: Bacterial outer membrane biogenesis

Member: Bifunctional protein GlmU, gene glmU (FTT_0387), UniProt Q5NHR0, EC 2.7.7.23, 2.3.1.157
  alpha-D-glucosamine 1-phosphate + acetyl-CoA = N-acetyl-alpha-D-glucosamine 1-phosphate + CoA + H(+) [RHEA:13725]
  N-acetyl-alpha-D-glucosamine 1-phosphate + UTP + H(+) = UDP-N-acetyl-alpha-D-glucosamine + diphosphate [RHEA:13509]
  Cofactors: Mg(2+)
  Location: Cytoplasm
  Evidence for the pathway: by sequence model
Member: Lipid-A-disaccharide synthase, gene lpxB (FTT_1568c), UniProt Q5NEQ2, EC 2.4.1.182
  a lipid X + a UDP-2-N,3-O-bis[(3R)-3-hydroxyacyl]-alpha-D-glucosamine = a lipid A disaccharide + UDP + H(+) [RHEA:67828]
  Evidence for the pathway: by sequence model
Member: UDP-3-O-acylglucosamine N-acyltransferase 1, gene lpxD1 (FTT_0286c), UniProt Q5NI06, EC 2.3.1.191
  a UDP-3-O-[(3R)-3-hydroxyacyl]-alpha-D-glucosamine + a (3R)-hydroxyacyl-[ACP] = a UDP-2-N,3-O-bis[(3R)-3-hydroxyacyl]-alpha-D-glucosamine + holo-[ACP] + H(+) [RHEA:53836]
  Evidence for the pathway: by sequence model
Member: UDP-3-O-acylglucosamine N-acyltransferase 2, gene lpxD2 (FTT_1571c), UniProt Q5NEP9, EC 2.3.1.191
  a UDP-3-O-[(3R)-3-hydroxyacyl]-alpha-D-glucosamine + a (3R)-hydroxyacyl-[ACP] = a UDP-2-N,3-O-bis[(3R)-3-hydroxyacyl]-alpha-D-glucosamine + holo-[ACP] + H(+) [RHEA:53836]
  Evidence for the pathway: by sequence model
